Organism: Vibrio campbellii (strain ATCC BAA-1116)

Member: Phosphatidylglycerol--prolipoprotein diacylglyceryl transferase, gene lgt (VIBHAR_00970), UniProt A7MXL0, EC 2.5.1.145
  L-cysteinyl-[prolipoprotein] + a 1,2-diacyl-sn-glycero-3-phospho-(1'-sn-glycerol) = an S-1,2-diacyl-sn-glyceryl-L-cysteinyl-[prolipoprotein] + sn-glycerol 1-phosphate + H(+) [RHEA:56712]
  Location: Cell inner membrane; Multi-pass membrane protein
  Evidence for the pathway: by sequence model

Pathway: lipoprotein biosynthesis (diacylglyceryl transfer) (protein modification) in Vibrio campbellii (strain ATCC BAA-1116).
